Reaction: isatin (MNXM11905) = 3-hydroxyindolin-2-one (MNXM1367396)
Not balanced or not checked.
Compounds:
- isatin (MNXM11905; chebi:27539), C8H5NO2, charge 0, SMILES O=C1NC2=CC=CC=C2C1=O
- 3-hydroxyindolin-2-one (MNXM1367396; chebi:28536), C8H7NO2, charge 0, SMILES O=C1NC2=C(C=CC=C2)C1O

The same reaction in each source database:
- ModelSEED: Dioxindole = 2 H+ + Isatin

Names: RXN-3943.c

Source identifiers: ModelSEED rxn23881
MetaNetX MNXR176786
